A KEGG ortholog group

[Pathways]
* Base excision repair (map03410)

[Diseases]
* Familial adenomatous polyposis (H01025)

[Functional classification]
* KEGG Orthology (KO) > Brite Hierarchies > Protein families: genetic information processing > DNA repair and recombination proteins
* Enzymes > 4. Lyases > 4.2  Carbon-oxygen lyases > 4.2.99  Other carbon-oxygen lyases > 4.2.99.18  DNA-(apurinic or apyrimidinic site) lyase
* DNA repair and recombination proteins > Eukaryotic type > SSBR (single strand breaks repair) > BER (base exicision repair) > DNA glycosylases
* DNA repair and recombination proteins > Prokaryotic type > SSBR (single strand breaks repair) > BER (base exicision repair) > DNA glycosylases

This ortholog is endonuclease III.
KEGG ortholog K10773
Symbol: NTHL1, nth
EC: 3.2.2.-, 4.2.99.18

[Genes in model organisms]
* Homo sapiens (human): NTHL1
* Mus musculus (house mouse): Nthl1
* Drosophila melanogaster (fruit fly): Nthl1
* Caenorhabditis elegans (nematode): nth-1
* Saccharomyces cerevisiae (budding yeast): NTG1, NTG2
* Arabidopsis thaliana (thale cress): NTH2, ATNTH1, AT3G47830
* Escherichia coli K-12 MG1655: nth
* Bacillus subtilis subsp. subtilis 168: nth
* Rattus norvegicus (rat): Nthl1
* Danio rerio (zebrafish): nthl1
* Schizosaccharomyces pombe (fission yeast): nth1
* Oryza sativa japonica (Japanese rice): 4340610, 9268162
* Mycobacterium tuberculosis H37Rv: nth
* Pseudomonas aeruginosa PAO1: nth
* Synechocystis sp. PCC 6803: nth

[Cross-references]
* COG: COG0177
* GO: 0000703 0008534 0140078

[References]
* Ikeda S et al. Purification and characterization of human NTH1, a homolog of Escherichia coli endonuclease III. Direct identification of Lys-212 as the active nucleophilic residue. J Biol Chem 273:21585-93 (1998) PMID:9705289
* Luna L et al. Cell-cycle regulation, intracellular sorting and induced overexpression of the human NTH1 DNA glycosylase involved in removal of formamidopyrimidine residues from DNA. Mutat Res 460:95-104 (2000) doi:10.1016/S0921-8777(00)00015-X
